MNXR187128: reaction in the MetaNetX namespace

Reaction: O-[S-(4Z)-hexadecenoylpantetheine-4'-phosphoryl]serine residue (MNXM11329) + 2 Oxidized-ferredoxins (MNXM588581) + 2 H2O (WATER) = 2 H(+) (MNXM1) + 2 Reduced-ferredoxins (MNXM681091) + O-(S-hexadecanoylpantetheine-4'-phosphoryl)-L-serine residue (MNXM728537) + O2 (MNXM735438)
Mass and charge balanced.
Compounds:
- O-[S-(4Z)-hexadecenoylpantetheine-4'-phosphoryl]serine residue (MNXM11329; chebi:85919), C30H53N3O9PS*2, charge -1, SMILES [*]N[C@@H](COP(=O)([O-])OCC(C)(C)[C@@H](O)C(=O)NCCC(=O)NCCSC(=O)CC/C=C\CCCCCCCCCCC)C([*])=O
- Oxidized-ferredoxins (MNXM588581; seedM:cpd27757), Fe2S2*8, charge 6, SMILES [*][*][Fe+3]1([*][*])S[Fe+3]([*][*])([*][*])S1
- H2O (WATER; mnx:WATER), H2O, charge 0, SMILES [H]O[H]
- H(+) (MNXM1; mnx:PROTON), H, charge 1, SMILES [H+]
- Reduced-ferredoxins (MNXM681091; seedM:cpd28082), Fe2S2*8, charge 5, SMILES [*][*][Fe+2]1([*][*])S[Fe+3]([*][*])([*][*])S1
- O-(S-hexadecanoylpantetheine-4'-phosphoryl)-L-serine residue (MNXM728537; chebi:78483), C30H55N3O9PS*2, charge -1, SMILES [*]N[C@@H](COP(=O)([O-])OCC(C)(C)[C@@H](O)C(=O)NCCC(=O)NCCSC(=O)CCCCCCCCCCCCCCC)C([*])=O
- O2 (MNXM735438; chebi:15379), O2, charge 0, SMILES O=O

The same reaction in each source database:
- ModelSEED rxn46872: O2 + H+ + Palmitoyl-ACP + 2 Reduced-ferredoxins = 2 H2O + Delta4-hexadecenoyl-ACPs + 2 Oxidized-ferredoxins
